pyrimidine-deoxynucleoside 2'-dioxygenase
Rhea reaction RHEA:21076

Enzyme classification: EC 1.14.11.3, pyrimidine-deoxynucleoside 2'-dioxygenase
Equation: 2'-deoxyuridine + 2-oxoglutarate + O2 = uridine + succinate + CO2
Participants:
- 2'-deoxyuridine: CHEBI:16450; formula C9H12N2O5, charge 0; SMILES O=c1ccn([C@H]2C[C@H](O)[C@@H](CO)O2)c(=O)[nH]1
- 2-oxoglutarate [2-oxoglutarate(2−)]: CHEBI:16810; formula C5H4O5, charge -2; SMILES O=C([O-])CCC(=O)C(=O)[O-]
- O2 [dioxygen]: CHEBI:15379; formula O2, charge 0; SMILES O=O
- uridine: CHEBI:16704; formula C9H12N2O6, charge 0; SMILES O=c1ccn([C@@H]2O[C@H](CO)[C@@H](O)[C@H]2O)c(=O)[nH]1
- succinate [succinate(2−)]: CHEBI:30031; formula C4H4O4, charge -2; SMILES O=C([O-])CCC(=O)[O-]
- CO2 [carbon dioxide]: CHEBI:16526; formula CO2, charge 0; SMILES O=C=O
Reaction SMILES (left to right): O=C1C=CN([C@H]2C[C@H](O)[C@@H](CO)O2)C(=O)N1.O=C([O-])CCC(=O)C(=O)[O-].O=O>>O=C1C=CN([C@@H]2O[C@H](CO)[C@@H](O)[C@H]2O)C(=O)N1.O=C([O-])CCC(=O)[O-].O=C=O
Status: approved, chemically balanced.
Gene Ontology function: GO:0047080 deoxyuridine 2'-dioxygenase activity
Cross-references: MetaCyc 1.14.11.3-RXN; KEGG R01879

Literature: PMID:4265566, PMID:4040518, PMID:6684117
